Caption: Pathways of homocysteine and methionine metabolism. In cells, homocysteine is derived from methionine after its utilization as a methyl group donor in biological methylation reactions. In this cycle, methionine is activated by condensation with ATP to give the ubiquitous methyl donor, SAM. SAM is transformed into S-adenosylhomocysteine (SAH) by donating its methyl group to the substrates of methylation reactions. Subsequently, SAH gives rise to homocysteine in a reversible reaction that favors SAH over homocysteine production. Because SAH is a potent inhibitor of most methyltransferase enzymes, homocysteine must be constantly removed through the folate- and vitamin B12-dependent remethylation of homocysteine to methionine or by the irreversible vitamin B6-dependent degradation of homocysteine through the transsulfuration pathway. When intracellular homocysteine accumulates, excess homocysteine can be exported into circulation for clearance by kidney and liver. Methionine enters the cycle primarily from diet, but it can also be salvaged from endogenous protein degradation. Methionine can be removed from the cycle for use in protein and polyamine synthesis, or by homocysteine and the transsulfuration pathway. SAM acts as a coregulator of the methylation and transsulfuration pathways by stimulating cystathionine β-synthetase, the first step in the removal of homocysteine and inhibiting methylene tetrahydrofolate reductase, which generates the folate coenzyme used in the synthesis of methionine from homocysteine (). Saturation of the transsulfuration pathway by excess methionine and B6 deficiency, or by inhibition of homocysteine remethylation due to folate or B12 deficiency, can lead to the production of intracellular homocysteine, which is then exported from cells into plasma. B6, vitamin B6, pyridoxal 5′-phosphate; B12, vitamin B12, methylcobalamin; THF, tetrahydrofolate.
Paper: The atherogenic effect of excess methionine intake. Aron M. Troen, et al. Proc Natl Acad Sci U S A. 2003 Dec 9;100(25):15089-15094. PMC299913, F1
Pathway figure: Pathways of homocysteine and methionine metabolism
